Possible Homo sapiens genes, matched automatically to the figure's text: MTOR, CD44, TNF, MRC2, IL1B

Caption: Intracellular Gal-8 mediates autophagy through binding to glycans of ruptured vacuolar membranes and the autophagy receptor NDP52 to initiate the formation of autophagosomes. Autophagy is considered as inhibitory to the action of inflammasomes that promote the generation of selected cytokines. Gal-8 binding to exposed luminal glycans of damaged lysosomal membranes inactivates mTOR. Direct in vitro interactions of intracellular Gal-8 with K-Ras, inhibit K-Ras activity and abrogates ERK signaling pathway. ERK and mTOR stimulate the NF-κB pathway, therefore, their inhibition by intracellular Gal-8 is expected to dampen cytokine/chemokine expression and secretion. Gal-8 also functions extracellularly. Extracellular Gal-8 binds to a complex of cell surface receptors that include LRP1, uPAR, and MRC2; CD44 and members of the integrin family. Their ligation triggers many signaling cascades including AKT, ERK, and JNK that stimulate the NFkB signaling pathways that converge upon cytokine/chemokine production and secretion. Activation of specific cytokines is presumably mediated by different signaling pathways. For example, RANKL expression in osteoblasts is mediated by the ERK pathway, whereas expression of SDF-1 in the same cells, is triggered by JNK. The secreted cytokines serve as chemo-attractants of cancer cells and as potential inducers of a ‘cytokine storm’. The interplay between the actions of intracellular vs. extracellular Gal-8 deserves further elucidation.
Paper: Galectin-8, cytokines, and the storm. Yehiel Zick. Biochem Soc Trans. 2022 Feb 28;50(1):135-149. PMC9022973, F2
Pathway figure: Gal-8 on cytokine expression and secretion
